cfap161 (ZFIN:ZDB-GENE-050417-296)
Organism: Danio rerio
Type: Gene Ontology causal activity model

Annotated activities:
- cfap161 acts causally upstream of or within cilium assembly [mutant phenotype: PMID 24094744]
- cfap161 has no recorded molecular function [no data found: GO_REF:0000015]
Other statements:
- cfap161 (located in motile cilium) [direct assay: PMID 25139857]